BAG4: pathway-derived functional interactions
Reactome functional interaction network. Organism: Homo sapiens.

BAG4 acts on [catalysis] HSPA1B.
BAG4 inhibits (-) [inhibition, shared input] FADD.
BAG4 inhibits (-) [inhibition] CASP10, DAXX, FAS.
BAG4 is functionally linked, without direction, to [same complex, shared input] TNF.
BAG4 is functionally linked, without direction, to [same complex] TNFRSF1A.
BAG4 is functionally linked, without direction, to [same reaction] CFLAR.
BAG4 is functionally linked, without direction, to [shared input] BIRC3, CASP2, CRADD, MADD, MAP3K5, RIPK1, TRADD, TRAF1, TRAF2.
BAG4 is inhibited by (-) [inhibition] ST13.